Exploring the Potential of Corynebacterium glutamicum to Produce the Compatible Solute Mannosylglycerate
Exploring the Potential of Corynebacterium glutamicum to Produce the Compatible Solute Mannosylglycerate. Andreas Schwentner, et al. Front Bioeng Biotechnol. 2021;9:748155. PMC8490865, F1

Schematic overview of the mannosylglycerate synthesis pathway in C. glutamicum. Abbreviations: 2-PG, 2-phosphoglycerate; 3-PG, 3-phosphoglycerate; Fru, fructose; Fru1,6-P, fructose-1,6-bisphosphate; Fru6-P, fructose 6-phosphate; Glc, glucose; Glc6-P, glucose 6-phosphate; GDP, guanosine diphosphate; GTP, guanosine triphosphate; Man, mannose; Man1-P, mannose 1-phosphate; Man6-P, mannose 6-phosphate; MgsD, mannosylglycerate synthase (encoded by mgsD from Dehalococcoides mccartyi); MPI, mannose 6-phosphate isomerase (encoded by manA); OAA, oxaloacetate; PGM, phosphoglycerate mutase (encoded by pgm); PPi, inorganic pyrophosphate; PtsF, fructose-specific phosphoenolpyruvate-dependent phosphotransferase system (encoded by ptsF); PtsG, glucose-specific phosphoenolpyruvate-dependent phosphotransferase system (encoded by ptsG); RmlA2, GDP-mannose pyrophosphorylase (encoded by rmlA2).
